MNXR200126: phospholipase A2

Reaction: (5Z,8Z,11Z,14Z)-eicosatetraenoate + H(+) + 1-octadecanoyl-sn-glycero-3-phosphoethanolamine = 1-octadecanoyl-2-(5Z,8Z,11Z,14Z)-eicosatetraenoyl-sn-glycero-3-phosphoethanolamine + H2O
Mass and charge balanced.
Compounds:
- (5Z,8Z,11Z,14Z)-eicosatetraenoate (MNXM1107770; chebi:32395), C20H31O2, charge -1, SMILES CCCCC/C=C\C/C=C\C/C=C\C/C=C\CCCC(=O)[O-]
- H(+) (MNXM1; mnx:PROTON), H, charge 1, SMILES [H+]
- 1-octadecanoyl-sn-glycero-3-phosphoethanolamine (MNXM722840; chebi:75036), C23H48NO7P, charge 0, SMILES CCCCCCCCCCCCCCCCCC(=O)OC[C@@H](O)COP(=O)([O-])OCC[NH3+]
- 1-octadecanoyl-2-(5Z,8Z,11Z,14Z)-eicosatetraenoyl-sn-glycero-3-phosphoethanolamine (MNXM71618; chebi:78268), C43H78NO8P, charge 0, SMILES CCCCC/C=C\C/C=C\C/C=C\C/C=C\CCCC(=O)O[C@H](COC(=O)CCCCCCCCCCCCCCCCC)COP(=O)([O-])OCC[NH3+]
- H2O (WATER; mnx:WATER), H2O, charge 0, SMILES [H]O[H]
EC numbers: 3.1.1.4 (phospholipase A2)

The same reaction in each source database:
- MetaCyc RXN-23564: PE(18:0/20:4) + H2O => 1-stearoyl-sn-glycero-3-phosphoethanolamine + arachidonate + H+
